Alanine,Aspartic acid and Asparagine metabolism ( Alanine,Aspartic acid and Asparagine metabolism )
Source: INOH, through Pathway Commons. Organism: Homo sapiens.
Genes (12): AARS1, ADSS1, ADSS2, ASNS, ASPA, ASS1, CAD, DARS1, DDO, GAD1, GAD2, NARS1
Small molecules (27): Acetic acid; Ala-tRNA(Ala); Asn-tRNA(Asn); Asp-tRNA(Asp); D-aspartic acid; Formic acid; IMP; L-Arginino-succinic acid; L-alanine; L-asparagine; L-aspartic acid; L-citrulline; L-glutamic acid; L-glutamine; N(6)-(1,2-dicarboxyethyl)-AMP; N-Acetyl-L-aspartic acid; N-carbamoyl-L-aspartic acid; N-formyl-L-aspartic acid; Oxaloacetate; adenosine 5'-monophosphate; ammonia; beta-alanine; carbamoyl phosphate; hydrogen peroxide; tRNA(Ala); tRNA(Asn); tRNA(Asp)
These relations were computed from reaction records, so a cited paper may support only one of the underlying steps. Where INOH names a whole class, such as kinases, every member is listed, tested or not.

Binary relations derived from the pathway's reactions:
Each of N-Acetyl-L-aspartic acid, N-formyl-L-aspartic acid is consumed under control of ASPA.
L-citrulline is consumed under control of ASS1.
Each of L-alanine, tRNA(Ala) is consumed under control of AARS1.
L-aspartic acid is consumed under control of ADSS1, ADSS2, ASNS, ASS1, CAD, DARS1, GAD1, GAD2.
Each of L-asparagine, tRNA(Asn) is consumed under control of NARS1.
IMP is consumed under control of ADSS1, ADSS2.
D-aspartic acid is consumed under control of DDO [PMID 1601857, 9163533, 9820813, 20603179, 25747990].
carbamoyl phosphate is consumed under control of CAD.
L-glutamine is consumed under control of ASNS [PMID 2564390, 2886907].
tRNA(Asp) is consumed under control of DARS1.
N-Acetyl-L-aspartic acid is used to produce Acetic acid, L-aspartic acid.
L-citrulline is used to produce L-Arginino-succinic acid, adenosine 5'-monophosphate.
L-alanine is used to produce adenosine 5'-monophosphate [PMID 911815, 1874447, 1998498, 2176490, 2785919, 3170595 and 23 more]; Ala-tRNA(Ala).
L-aspartic acid is used to produce Asp-tRNA(Asp), L-Arginino-succinic acid, L-asparagine, L-glutamic acid, N(6)-(1,2-dicarboxyethyl)-AMP, N-carbamoyl-L-aspartic acid, adenosine 5'-monophosphate, beta-alanine.
L-asparagine is used to produce adenosine 5'-monophosphate [PMID 911815, 1874447, 1998498, 2176490, 2785919, 3170595 and 23 more]; Asn-tRNA(Asn).
IMP is used to produce N(6)-(1,2-dicarboxyethyl)-AMP.
D-aspartic acid is used to produce Oxaloacetate, ammonia; hydrogen peroxide [PMID 1601857, 9163533, 9820813, 20603179, 25747990].
carbamoyl phosphate is used to produce N-carbamoyl-L-aspartic acid.
L-glutamine is used to produce L-glutamic acid; adenosine 5'-monophosphate [PMID 911815, 1874447, 1998498, 2176490, 2564390, 2785919 and 25 more]; L-asparagine [PMID 2564390, 2886907].
tRNA(Ala) is used to produce Ala-tRNA(Ala), adenosine 5'-monophosphate.
tRNA(Asn) is used to produce Asn-tRNA(Asn), adenosine 5'-monophosphate.
tRNA(Asp) is used to produce Asp-tRNA(Asp), adenosine 5'-monophosphate.
N-formyl-L-aspartic acid is used to produce Formic acid, L-aspartic acid.
AARS1 controls production of Ala-tRNA(Ala), adenosine 5'-monophosphate.
Each of ADSS1, ADSS2 controls production of N(6)-(1,2-dicarboxyethyl)-AMP.
ASNS controls production of L-glutamic acid; L-asparagine, adenosine 5'-monophosphate [PMID 2564390, 2886907].
ASPA controls production of Acetic acid, Formic acid, L-aspartic acid.
ASS1 controls production of L-Arginino-succinic acid, adenosine 5'-monophosphate.
CAD controls production of N-carbamoyl-L-aspartic acid.
DARS1 controls production of Asp-tRNA(Asp), adenosine 5'-monophosphate.
DDO controls production of Oxaloacetate, ammonia; hydrogen peroxide [PMID 1601857, 9163533, 9820813, 20603179, 25747990].
Each of GAD1, GAD2 controls production of beta-alanine.
NARS1 controls production of Asn-tRNA(Asn), adenosine 5'-monophosphate.
L-citrulline reacts with L-aspartic acid.
L-alanine reacts with tRNA(Ala).
L-aspartic acid reacts with IMP, L-glutamine, carbamoyl phosphate, tRNA(Asp).
L-asparagine reacts with tRNA(Asn).